titanium alloy (TiAl6V4)
Homo sapiens, Comparative Toxicogenomics Database, MeSH C031462

Titanium alloy (TiAl6V4) results in increased expression of protein:
- HIF1A, TNF, VEGFA (PMID 23840602)

Effects on cell and tissue processes:
- titanium alloy (TiAl6V4) results in increased positive regulation of reactive oxygen species biosynthetic process, in Monocytes, Cell Line, Tumor (PMID 23840602)
